Organism: Bacillus subtilis 168
Source: SubtiWiki

Genes in order:
1. ymfD (BSU_16825): bacillibactin exporter
2. ymfF (BSU_16845): unknown
3. ymfH (BSU_16860): unknown

Activated by: mta

Operon: ymfD to ymfH operon
